Relations of Homo sapiens SSPOP in Comparative Toxicogenomics Database, through Pathway Commons
This database curates links between chemicals and genes. Its gene-to-gene pairs are inferred by rule, often only because both genes are linked to the same chemical, so the cited papers may not show a direct effect.

SSPOP has its state changed by CXCL8 [PMID 25435355, 28238931]; HSPA1A [PMID 25435355, 31730894].
SSPOP is affected by 5-aza-2'-deoxycytidine [PMID 23300844]; N(alpha)-methyl-L-tryptophan [PMID 31054353]; Resveratrol [PMID 23557933]; aflatoxin B1 [PMID 30157460]; benzo[a]pyrene [PMID 25435355, 27901495, 30157460, 32234424]; benzo[e]pyrene [PMID 30157460]; birabresib [PMID 35486664]; cisplatin [PMID 23300844]; clothianidin [PMID 29044138]; enniatin [PMID 36016515]; iron dichloride [PMID 35984750]; malathion [PMID 37047231]; methapyrilene [PMID 30157460]; ozone [PMID 35430440]; paracetamol [PMID 29067470]; perfluorooctane-1-sulfonic acid [PMID 27153767]; sunitinib [PMID 31533062]; valproic acid [PMID 29154799].